TGFB1: Gentlemanly orchestrator in idiopathic pulmonary fibrosis (Review)
TGF-β1: Gentlemanly orchestrator in idiopathic pulmonary fibrosis (Review). Zhimin Ye, et al. Int J Mol Med. 2021 Jul;48(1):132. PMC8136122, F5

Wnt/β signaling pathway. The Wnt/β signaling pathway plays an important role in idiopathic fibrosis promoted by TGF-β1. After TGF-β1 activates Wnt/β-catenin, it degrades the complex formed by GSK-3β and β-catenin, axin and APC, then β-catenin is released. Additionally, TGF-β1 promotes the production of β-catenin by combining with Smad2/3, which ultimately leads to an increase in the production of CBP.

Possible Homo sapiens genes, matched automatically to the figure's text: SMAD2, SMAD3, CTNNB1, APC
Possible Mus musculus genes, matched automatically to the figure's text: Smad2, Smad3, Ctnnb1, Apc
